Jerby2010_Liver_Metabolism (BioModels MODEL1009150002): Transport, Endoplasmic Reticular
Organism: an unnamed organism
47 reactions and 4 genes.

- CO2 [cytoplasm] ⇌ CO2 [endoplasmic_reticulum]. CO2 endoplasmic reticular transport via diffusion, no gene assigned.
- 7-alpha,24(S)-Dihydroxycholesterol [endoplasmic_reticulum] ⇌ 7-alpha,24(S)-Dihydroxycholesterol [cytoplasm]. 24 trihydroxy cholesterol transport, no gene assigned.
- ceramide (homo sapiens) [cytoplasm] ⇌ ceramide (homo sapiens) [endoplasmic_reticulum]. ceramide transport protein, encoded by 10087.1.
- L-Gulonate [endoplasmic_reticulum] → L-Gulonate [cytoplasm]. L-gulonate endoplasmic reticular export, no gene assigned.
- Phosphate [endoplasmic_reticulum] ⇌ Phosphate [cytoplasm]. phosphate transport, endoplasmic reticulum, encoded by 2544.1.
- 7alpha,12alpha-Dihydroxycholest-4-en-3-one [cytoplasm] ⇌ 7alpha,12alpha-Dihydroxycholest-4-en-3-one [endoplasmic_reticulum]. lipid, flip-flop intracellular transport, no gene assigned.
- D-Glucose 6-phosphate [cytoplasm] ⇌ D-Glucose 6-phosphate [endoplasmic_reticulum]. glucose 6-phosphate endoplasmic reticular transport via diffusion, encoded by 2542.1.
- Sphingosine 1-phosphate [cytoplasm] ⇌ Sphingosine 1-phosphate [endoplasmic_reticulum]. sphingosine-1-phosphate transport, no gene assigned.
- D-Glucuronate [cytoplasm] → D-Glucuronate [endoplasmic_reticulum]. glucuronate endoplasmic reticular transport, no gene assigned.
- O2 [cytoplasm] ⇌ O2 [endoplasmic_reticulum]. O2  transport, endoplasmic reticulum, no gene assigned.
- phosphatidylethanolamine (homo sapiens) [cytoplasm] ⇌ phosphatidylethanolamine (homo sapiens) [endoplasmic_reticulum]. phosphatidylethanolamine scramblase, no gene assigned.
- L-Gulono-1,4-lactone [cytoplasm] → L-Gulono-1,4-lactone [endoplasmic_reticulum]. gulonolactone endoplasmic reticular transport, no gene assigned.
- D-Glucose [cytoplasm] ⇌ D-Glucose [endoplasmic_reticulum]. glucose transport, endoplasmic reticulum, no gene assigned.
- 7alpha-Hydroxycholest-4-en-3-one [cytoplasm] ⇌ 7alpha-Hydroxycholest-4-en-3-one [endoplasmic_reticulum]. lipid, flip-flop intracellular transport, no gene assigned.
- NADP+ [endoplasmic_reticulum] → NADP+ [cytoplasm]. NADP transporter, endoplasmic reticulum, no gene assigned.
- NAD+ [endoplasmic_reticulum] → NAD+ [cytoplasm]. NAD transporter, endoplasmic reticulum, no gene assigned.
- Formate [cytoplasm] ⇌ Formate [endoplasmic_reticulum]. FOR transporter, endoplasmic reticulum, no gene assigned.
- S-Adenosyl-L-homocysteine [cytoplasm] ⇌ S-Adenosyl-L-homocysteine [endoplasmic_reticulum]. S-Adenosyl-L-homocysteine intracellular diffusion, no gene assigned.
- hydroxylated ebastine [endoplasmic_reticulum] ⇌ hydroxylated ebastine [cytoplasm]. xenobiotic transport, no gene assigned.
- FADH2 [cytoplasm] → FADH2 [endoplasmic_reticulum]. FADH2 transporter, endoplasmic reticulum, no gene assigned.
- Diphosphate [cytoplasm] ⇌ Diphosphate [endoplasmic_reticulum]. Diphosphate transporter, endoplasmic reticulum, no gene assigned.
- 7-alpha,27-Dihydroxycholesterol [endoplasmic_reticulum] ⇌ 7-alpha,27-Dihydroxycholesterol [cytoplasm]. 27 trihydroxy cholesterol transport, no gene assigned.
- 7-alpha,25-Dihydroxycholesterol [endoplasmic_reticulum] ⇌ 7-alpha,25-Dihydroxycholesterol [cytoplasm]. 25 trihydroxy cholesterol transport, no gene assigned.
- Choline [endoplasmic_reticulum] ⇌ Choline [cytoplasm]. choline intracellular transport, no gene assigned.
- Bilirubin [cytoplasm] ⇌ Bilirubin [endoplasmic_reticulum]. lipid, flip-flop intracellular transport, no gene assigned.
- Bilirubin monoglucuronide [cytoplasm] ⇌ Bilirubin monoglucuronide [endoplasmic_reticulum]. glucuronidated compound transport, no gene assigned.
- Estradiol [endoplasmic_reticulum] ⇌ Estradiol [cytoplasm]. estradiol intracellular transport, no gene assigned.
- D-glucurono-6,3-lactone [cytoplasm] ⇌ D-glucurono-6,3-lactone [endoplasmic_reticulum]. D-glucurono-6,3-lactone transport, endoplasmic reticulum, no gene assigned.
- 7-Dehydrocholesterol [endoplasmic_reticulum] ⇌ 7-Dehydrocholesterol [cytoplasm]. cholesterol precursor intracellular transport, no gene assigned.
- Estrone [endoplasmic_reticulum] ⇌ Estrone [cytoplasm]. estrone intracellular transport, no gene assigned.
- glucocerebroside (homo sapiens) [cytoplasm] ⇌ glucocerebroside (homo sapiens) [endoplasmic_reticulum]. ceramide transport protein, encoded by 10087.1.
- 13-cis-retinoyl glucuronide [endoplasmic_reticulum] → 13-cis-retinoyl glucuronide [cytoplasm]. retinoyl glucuronide efflux (13-cis) from ER, no gene assigned.
- 13-cis-retinoyl glucuronide [cytoplasm] → 13-cis-retinoyl glucuronide [extracellular]. retinoyl glucuronide efflux (13-cis), no gene assigned.
- estrone glucuronide [cytoplasm] ⇌ estrone glucuronide [endoplasmic_reticulum]. glucuronidated compound transport, no gene assigned.
- retinoyl glucuronide [endoplasmic_reticulum] → retinoyl glucuronide [cytoplasm]. retinoyl glucuronide efflux from ER, no gene assigned.
- S-Adenosyl-L-methionine [cytoplasm] ⇌ S-Adenosyl-L-methionine [endoplasmic_reticulum]. S-Adenosyl-L-methionine intracellular diffusion, no gene assigned.
- Retinoate [cytoplasm] → Retinoate [endoplasmic_reticulum]. retinoic acid transport in ER, no gene assigned.
- NADH [cytoplasm] → NADH [endoplasmic_reticulum]. NADH transporter, endoplasmic reticulum, no gene assigned.
- phosphatidic acid (homo sapiens) [cytoplasm] ⇌ phosphatidic acid (homo sapiens) [endoplasmic_reticulum]. phosphatidate scramblase, no gene assigned.
- Ebastine c [endoplasmic_reticulum] ⇌ Ebastine c [cytoplasm]. xenobiotic transport, no gene assigned.
- Sphingosine [cytoplasm] ⇌ Sphingosine [endoplasmic_reticulum]. sphingosine intracellular transport, no gene assigned.
- 4,17 dihydroxy estradiol [cytoplasm] ⇌ 4,17 dihydroxy estradiol [endoplasmic_reticulum]. hydroxylated estrogen derivative transport, no gene assigned.
- NADPH [cytoplasm] → NADPH [endoplasmic_reticulum]. NADPH transporter, endoplasmic reticulum, no gene assigned.
- 13-cis-retinoate [cytoplasm] → 13-cis-retinoate [endoplasmic_reticulum]. retinoic acid transport in ER (13-cis), no gene assigned.
- FAD [endoplasmic_reticulum] → FAD [cytoplasm]. FAD transporter, endoplasmic reticulum, no gene assigned.
- UDP-D-glucuronate [endoplasmic_reticulum] + UMP [cytoplasm] ⇌ UDP-D-glucuronate [cytoplasm] + UMP [endoplasmic_reticulum]. UDPGlcA endoplasmic reticulum transport via UMP antiport, encoded by 23169.1.
- UDPglucose [cytoplasm] + UMP [endoplasmic_reticulum] ⇌ UDPglucose [endoplasmic_reticulum] + UMP [cytoplasm]. UDP-Glc endoplasmic reticulum transport via CMP antiport, no gene assigned.